RHEA:43680: 1'-[1,2-di-(9Z,12Z-octadecadienoyl)-sn-glycero-3-phospho]-3'-[1-(9Z,12Z-octadecadienoyl)-sn-glycero-3-phospho]-glycerol + hexadecanoyl-CoA = 1'-[1,2-di-(9Z,12Z-octadecadienoyl)-sn-glycero-3-phospho]-3'-[1-(9Z,12Z-octadecadienoyl)-2-hexadecanoyl-sn-glycero-3-phospho]-glycerol + CoA

Left side:
- 1'-[1,2-di-(9Z,12Z-octadecadienoyl)-sn-glycero-3-phospho]-3'-[1-(9Z,12Z-octadecadienoyl)-sn-glycero-3-phospho]-glycerol [trilinoleoyl 2-monolysocardiolipin(2−)]: CHEBI:83580; formula C63H110O16P2, charge -2; SMILES CCCCC/C=C\C/C=C\CCCCCCCC(=O)OC[C@@H](O)COP(=O)([O-])OCC(O)COP(=O)([O-])OC[C@@H](COC(=O)CCCCCCC/C=C\C/C=C\CCCCC)OC(=O)CCCCCCC/C=C\C/C=C\CCCCC
- hexadecanoyl-CoA [palmitoyl-CoA(4−)]: CHEBI:57379; formula C37H62N7O17P3S, charge -4; SMILES CCCCCCCCCCCCCCCC(=O)SCCNC(=O)CCNC(=O)[C@H](O)C(C)(C)COP(=O)([O-])OP(=O)([O-])OC[C@H]1O[C@@H](n2cnc3c(N)ncnc32)[C@H](O)[C@@H]1OP(=O)([O-])[O-]
Right side:
- 1'-[1,2-di-(9Z,12Z-octadecadienoyl)-sn-glycero-3-phospho]-3'-[1-(9Z,12Z-octadecadienoyl)-2-hexadecanoyl-sn-glycero-3-phospho]-glycerol [1,1',2-trilinoleoyl-2'-palmitoyl cardiolipin(2−)]: CHEBI:83583; formula C79H140O17P2, charge -2; SMILES CCCCC/C=C\C/C=C\CCCCCCCC(=O)OC[C@H](COP(=O)([O-])OCC(O)COP(=O)([O-])OC[C@@H](COC(=O)CCCCCCC/C=C\C/C=C\CCCCC)OC(=O)CCCCCCCCCCCCCCC)OC(=O)CCCCCCC/C=C\C/C=C\CCCCC
- CoA [coenzyme A(4−)]: CHEBI:57287; formula C21H32N7O16P3S, charge -4; SMILES CC(C)(COP(=O)([O-])OP(=O)([O-])OC[C@H]1O[C@@H](n2cnc3c(N)ncnc32)[C@H](O)[C@@H]1OP(=O)([O-])[O-])[C@@H](O)C(=O)NCCC(=O)NCCS
Reaction SMILES (left to right): CCCCC/C=C\C/C=C\CCCCCCCC(=O)OC[C@@H](O)COP(=O)([O-])OCC(O)COP(=O)([O-])OC[C@@H](COC(=O)CCCCCCC/C=C\C/C=C\CCCCC)OC(=O)CCCCCCC/C=C\C/C=C\CCCCC.CCCCCCCCCCCCCCCC(=O)SCCNC(=O)CCNC(=O)[C@H](O)C(C)(C)COP(=O)([O-])OP(=O)([O-])OC[C@H]1O[C@@H](N2C=NC3=C2N=CN=C3N)[C@H](O)[C@@H]1OP(=O)([O-])[O-]>>CCCCC/C=C\C/C=C\CCCCCCCC(=O)OC[C@H](COP(=O)([O-])OCC(O)COP(=O)([O-])OC[C@@H](COC(=O)CCCCCCC/C=C\C/C=C\CCCCC)OC(=O)CCCCCCCCCCCCCCC)OC(=O)CCCCCCC/C=C\C/C=C\CCCCC.CC(C)(COP(=O)([O-])OP(=O)([O-])OC[C@H]1O[C@@H](N2C=NC3=C2N=CN=C3N)[C@H](O)[C@@H]1OP(=O)([O-])[O-])[C@@H](O)C(=O)NCCC(=O)NCCS
Status: approved, chemically balanced.
Specific form of: 1'-[1,2-diacyl-sn-glycero-3-phospho],3'-[1-acyl-sn-glycero-3-phospho]-glycerol + hexadecanoyl-CoA = 1'-[1,2-diacyl-sn-glycero-3-phospho],3'-[1-acyl,2-hexadecanoyl-sn-glycero-3-phospho]-glycerol + CoA (RHEA:38631)

Enzymes curated in Swiss-Prot (4 proteins, 4 organisms):
- Homo sapiens (Human): HADHA, Trifunctional enzyme subunit alpha, mitochondrial (P40939; physiological direction left-to-right; experimental; PMID:23152787)
- Mus musculus (Mouse): Hadha, Trifunctional enzyme subunit alpha, mitochondrial (Q8BMS1; physiological direction left-to-right; by similarity)
- Rattus norvegicus (Rat): Hadha, Trifunctional enzyme subunit alpha, mitochondrial (Q64428; physiological direction left-to-right; by similarity)
- Sus scrofa (Pig): HADHA, Trifunctional enzyme subunit alpha, mitochondrial (Q29554; physiological direction left-to-right; by similarity)

Literature: PMID:23152787
